Relations of Homo sapiens RGS4 in INOH, through Pathway Commons
Pathway Commons derived these pairs by rule from the database's reactions. Any PMIDs belong to those reactions, and may not test the pair. Where INOH names a whole class, such as kinases, every member is listed, tested or not.

RGS4 is in a complex with GNAI1 [PMID 14762218]; GNAI2 [PMID 14762218]; GNAQ [PMID 14762218]; GNAS [PMID 14762218].